Npr2 (natriuretic peptide receptor 2)
Rattus norvegicus, PhosphoSitePlus regulatory sites

Protein type: EC 4.6.1.2; Guanylyl cyclase; KINASE; Kinase, protein; Lyase; Membrane protein, integral; Nucleotide Metabolism - purine; Protein kinase, RGC; Protein kinase, dual-specificity (receptor); Receptor, misc.
UniProt: P16067

Modified sites with a known effect (7):
- S489 phosphorylation: MLEKELAsMLWRIRW | function: enzymatic activity, induced | PMID 22590601
- S513 phosphorylation: RYHKGAGsRLTLSLR | function: activity, induced | PMID 9624142
- T516 phosphorylation: KGAGSRLtLSLRGSS | function: activity, induced | PMID 9624142
- S518 phosphorylation: AGSRLTLsLRGSSYG | domain PK_Tyr_Ser-Thr | function: activity, induced | PMID 9624142
- S523 phosphorylation: TLSLRGSsYGSLMTA | domain PK_Tyr_Ser-Thr | function: activity, induced | PMID 9624142
- S526 phosphorylation: LRGSSYGsLMTAHGK | domain PK_Tyr_Ser-Thr | function: activity, induced | PMID 9624142
- T529 phosphorylation: SSYGSLMtAHGKYQI | domain PK_Tyr_Ser-Thr | function: enzymatic activity, induced | PMID 20977274
